uxs1 (ZFIN:ZDB-GENE-020419-37)
Organism: Danio rerio
Type: Gene Ontology causal activity model

Annotated activities:
- uxs1 acts causally upstream of or within proteoglycan biosynthetic process [mutant phenotype: PMID 21294126]
- uxs1 acts causally upstream of or within cartilage development [mutant phenotype: PMID 21294126]
- uxs1 acts causally upstream of or within chondroitin sulfate proteoglycan biosynthetic process [genetic interaction, mutant phenotype: PMID 20226781, PMID 22869369]
- uxs1 acts causally upstream of or within extracellular matrix organization [mutant phenotype: PMID 21506131]
- uxs1 acts causally upstream of or within ossification [mutant phenotype: PMID 21294126]
- uxs1 acts causally upstream of or within heparan sulfate proteoglycan biosynthetic process [mutant phenotype: PMID 22869369]